Reaction: H2O + 3'-D-Phenylalanyl-gemcitabine <-> D-Phenylalanine + Gemcitabine (SABIO-RK)
MetaNetX Reaction: MNXR131315

Sus scrofa: carboxylesterase (EC 3.1.1.1), Q29550. Source: Nucleoside ester prodrug substrate specificity of liver carboxylesterase (PMID 16223870).
  3'-D-Phenylalanyl-gemcitabine + H2O => Gemcitabine + D-Phenylalanine; tissue liver; pH 7.4, 37 °C; concentration(3'-D-Phenylalanyl-gemcitabine) 7.8e-05 to 0.005 M, Km(3'-D-Phenylalanyl-gemcitabine) 0.00097 ± 8e-05 M, kcat/Km(3'-D-Phenylalanyl-gemcitabine) 9022 M^-1 s^-1, Vmax 0.006782 ± 1.2e-05 mol s^-1 g^-1, kcat 8.732 ± 0.24 s^-1, concentration(unknown compound) 0.00275 mg/ml